Curated chemical-gene interactions, Comparative Toxicogenomics Database
Organism: Homo sapiens

The compound results in decreased expression of protein:
- BRCA1, CCNE1, MKI67, PCNA, RAD51 (PMID 29567272)

The compound results in increased expression of protein:
- CDKN1A, H2AX (PMID 29567272)

The compound results in increased cleavage of protein:
- PARP1 (PMID 29567272)

Interactions in context:
- the compound promotes the reaction [olaparib results in increased expression of BAX protein] (PMID 29567272)
- [olaparib co-treated with the compound] results in decreased expression of BRCA1 protein (PMID 29567272)
- olaparib promotes the reaction [the compound results in decreased expression of BRCA1 protein] (PMID 29567272)
- [olaparib co-treated with the compound] results in decreased expression of CCNE1 protein (PMID 29567272)
- olaparib promotes the reaction [the compound results in decreased expression of CCNE1 protein] (PMID 29567272)
- the compound promotes the reaction [olaparib results in increased expression of CDKN1A protein] (PMID 29567272)
- olaparib promotes the reaction [the compound results in increased expression of CDKN1A protein] (PMID 29567272)
- the compound promotes the reaction [olaparib results in increased expression of H2AX protein] (PMID 29567272)
- olaparib promotes the reaction [the compound results in increased expression of H2AX protein] (PMID 29567272)
- the compound promotes the reaction [olaparib results in decreased expression of MKI67 protein] (PMID 29567272)
- olaparib promotes the reaction [the compound results in decreased expression of MKI67 protein] (PMID 29567272)
- the compound promotes the reaction [olaparib results in increased cleavage of PARP1 protein] (PMID 29567272)
- olaparib promotes the reaction [the compound results in increased cleavage of PARP1 protein] (PMID 29567272)
- the compound promotes the reaction [olaparib results in decreased expression of PCNA protein] (PMID 29567272)
- [olaparib co-treated with the compound] results in decreased expression of RAD51 protein (PMID 29567272)

Effects on cell and tissue processes:
- the compound inhibits the reaction [[olaparib results in decreased cell population proliferation] which results in decreased expression of MKI67 protein], in Ovary, Cell Line, Tumor (PMID 29567272)
- the compound promotes the reaction [olaparib results in decreased cell population proliferation], in Ovary, Cell Line, Tumor (PMID 29567272)
- the compound results in decreased cell population proliferation, in Ovary, Cell Line, Tumor (PMID 29567272)
- [the compound results in decreased cell population proliferation] which results in decreased expression of MKI67 protein, in Ovary, Cell Line, Tumor (PMID 29567272)
- olaparib inhibits the reaction [[the compound results in decreased cell population proliferation] which results in decreased expression of MKI67 protein], in Ovary, Cell Line, Tumor (PMID 29567272)
- olaparib promotes the reaction [the compound results in decreased cell population proliferation], in Ovary, Cell Line, Tumor (PMID 29567272)
- the compound promotes the reaction [Cisplatin results in decreased cellular metabolic process], in Ovary, Cell Line, Tumor (PMID 29567272)
- the compound promotes the reaction [olaparib results in decreased cellular metabolic process], in Ovary, Cell Line, Tumor (PMID 29567272)
- the compound promotes the reaction [rucaparib results in decreased cellular metabolic process], in Ovary, Cell Line, Tumor (PMID 29567272)
- the compound results in decreased cellular metabolic process, in Ovary, Cell Line, Tumor (PMID 29567272)
- [the compound affects mitotic cell cycle process] which results in increased G0 to G1 transition, in Ovary, Cell Line, Tumor (PMID 29567272)
- [[olaparib co-treated with the compound] affects mitotic cell cycle process] which results in increased G0 to G1 transition, in Ovary, Cell Line, Tumor (PMID 29567272)
- the compound affects the reaction [[olaparib affects mitotic cell cycle process] which results in increased G2/M transition of mitotic cell cycle], in Ovary, Cell Line, Tumor (PMID 29567272)
- the compound affects mitotic cell cycle process, in Ovary, Cell Line, Tumor (PMID 29567272)
- [the compound affects mitotic cell cycle process] which results in decreased mitotic S phase, in Ovary, Cell Line, Tumor (PMID 29567272)
- the compound promotes the reaction [[olaparib affects mitotic cell cycle process] which results in decreased mitotic S phase], in Ovary, Cell Line, Tumor (PMID 29567272)
- [olaparib co-treated with the compound] affects mitotic cell cycle process, in Ovary, Cell Line, Tumor (PMID 29567272)
- olaparib promotes the reaction [[the compound affects mitotic cell cycle process] which results in decreased mitotic S phase], in Ovary, Cell Line, Tumor (PMID 29567272)

Compound: INCB054329 (MeSH C000627927)
